Reaction catalysed:
- ethanolamine + O2 + H2O = glycolaldehyde + H2O2 + NH4(+)
Rhea reactions: ethanolamine + O2 + H2O = glycolaldehyde + H2O2 + NH4(+) (RHEA:18581)

This is EC 1.4.3.8, ethanolamine oxidase.
Class: Oxidoreductases (EC 1.-.-.-) > Acting on the CH-NH2 group of donors (EC 1.4.-.-) > With oxygen as acceptor (EC 1.4.3.-)
